probable transcriptional regulator (PA0236)

Organism: Pseudomonas aeruginosa PAO1
Location: Cytoplasmic
General function: regulation of transcription, DNA-templated
Specific function: DNA binding